Pathway figure: In the presence of insulin/growth factor, all the growth factor binds with the receptor and activates the PI3K/AKT/SGK pathway
Paper: FOXO Signaling Pathways as Therapeutic Targets in Cancer. Mohd Farhan, et al. Int J Biol Sci. 2017;13(7):815-827. PMC5555100, Figure 2

Caption: In the presence of insulin/growth factor, all the growth factor binds with the receptor and activates the PI3K/AKT/SGK pathway. AKT and SGK phosphorylates the FOXO at different sites, and upon phosphorylation, it binds with 14-3-3 protein. The binding of 14-3-3 protein with phosphoryated FOXO helps FOXO translocate form nucleus to cytoplasm.
